Pathway figure: Metabolic pathway map of biosynthesis related to photosynthesis
Paper: Integrated transcriptomic and metabolomic analysis reveals the regulation mechanism of early bolting and flowering in two cultivars of Angelica sinensis. Chenghao Zhu, et al. Heliyon. 2024 Apr 15;10(7). PMC10990851, F8
Possible Homo sapiens genes, matched automatically to the figure's text: BAD, FES, PC

Caption: The metabolic pathway map of biosynthesis related to photosynthesis. The heat map was drawn based on the FPKM values of differential expression levels. Red/green represents up/down-regulated genes, and small red circles indicated the differentially accumulated metabolites. W represented normal plants, and Z represented EBF plants, the same as below. All data in the 3.6 to 3.9 showed a common trend of E and S. (For interpretation of the references to color in this figure legend, the reader is referred to the Web version of this article.)
